phosphopantothenate biosynthesis III (archaebacteria)

4 reactions in ModelSEED biochemistry, ordered through shared intermediates.

1. (R)-Pantoate:NADP+ 2-oxidoreductase (rxn01790): NADP + Pantoate <=> NADPH + H+ + 2-Dehydropantoate. EC 1.1.1.169; dG'0 3.9 +/- 0.0 kcal/mol (openTECR)
2. unnamed reaction (rxn46480): H2O + 3-Methyl-2-oxobutanoate + 5,10-Methylenetetrahydromethanopterin <=> 2-Dehydropantoate + H4MPT. EC 2.1.2.11
3. ATP:(R)-pantoate 4-phosphotransferase (rxn16217): ATP + Pantoate <=> ADP + H+ + (R)-4-Phosphopantoate. EC 2.7.1.169; dG'0 -4.6 +/- 0.7 kcal/mol (eQuilibrator)
4. (R)-4-phosphopantoate:beta-alanine ligase (AMP-forming) (rxn16218): ATP + beta-Alanine + (R)-4-Phosphopantoate <=> PPi + AMP + H+ + 4-phosphopantothenate. EC 6.3.2.36

Classes: Phosphopantothenate Biosynthesis; Vitamin Biosynthesis; Cofactor, Prosthetic Group, Electron Carrier, and Vitamin Biosynthesis